Regulon: GlnR regulon
Organism: Streptococcus pneumoniae TIGR4
Source: RegPrecise 3
Regulator type: Transcription factor
Regulation mode: repressor
Size: 13 genes in 5 operons
Method: comparative genomics reconstruction; positions are relative to the first gene's start codon
Biological process: Nitrogen assimilation
Effector: Phosphorylated NtrB, signal histidine kinase
Regulator family: MerR
Regulator locus tag: SP_0501
Regulog: GlnR - Streptococcaceae

Regulated operons:
- glnR-glnA. Site: ATGTTACATTTTATAACAT at -77 (score 5.9). Genes: glnR (SP_0501): Nitrogen metabolism transcriptional regulator GlnR, MerR family; glnA (SP_0502): Glutamine synthetase type I (EC 6.3.1.2).
- gdhA. Site: ATGTAATAAAATATGACAA at -34 (score 5.6). Genes: gdhA (SP_1306): Glutamate dehydrogenase, NADP-specific (EC 1.4.1.4).
- arcA-arcB-arcC. Site: ATGTTATGTATAATAACAT at -158 (score 5.6). Genes: arcA (SP_2148): Arginine deiminase (EC 3.5.3.6); arcB (SP_2150): Ornithine carbamoyltransferase (EC 2.1.3.3); arcC (SP_2151): Carbamate kinase (EC 2.7.2.2).
- glnP-glnQ-zwf. Site: ATGTTATATTTTCTGACAC at -92 (score 5.8). Genes: glnP (SP_1241): Glutamine ABC transporter, permease and substrate-binding protein; glnQ (SP_1242): Glutamine ABC transporter, ATP-binding protein; zwf (SP_1243): Glucose-6-phosphate 1-dehydrogenase (EC 1.1.1.49).
- gluQ-gluH-gluM-gluP. Site: GTGTTATAAAATATAACAC at -33 (score 5.7). Genes: gluQ (SP_0610): Glutamate ABC transporter, ATP-binding protein; gluH (SP_0609): Glutamate ABC transporter, substrate-binding protein; gluM (SP_0608): Glutamate ABC transporter, permease protein 1; gluP (SP_0607): Glutamate ABC transporter, permease protein 2.
